References for The Auxin Efflux Carrier (AEC) Family (TC 2.A.69)
============================================================

Čovanová, M., M. Sauer, J. Rychtář, J. Friml, J. Petrášek, and E. Zažímalová. (2013). Overexpression of the auxin binding protein1 modulates PIN-dependent auxin transport in tobacco cells. PLoS One 8: e70050.
Bayly-Jones, C., C.J. Lupton, A.C. Keen, S. Dong, C. Mastos, W. Luo, C. Qian, G.D. Jones, H. Venugopal, Y.G. Chang, R.J. Clarke, M.L. Halls, and A.M. Ellisdon. (2024). LYCHOS is a human hybrid of a plant-like PIN transporter and a GPCR. Nature 634: 1238-1244.
Carraro, N., T.E. Tisdale-Orr, R.M. Clouse, A.S. Knöller, and R. Spicer. (2012). Diversification and Expression of the PIN, AUX/LAX, and ABCB Families of Putative Auxin Transporters in Populus. Front Plant Sci 3: 17.
Costantini, A., E. Vaudano, K. Rantsiou, L. Cocolin, and E. Garcia-Moruno. (2011). Quantitative expression analysis of mleP gene and two genes involved in the ABC transport system in Oenococcus oeni during rehydration. Appl. Microbiol. Biotechnol. 91: 1601-1609.
Dueñas, E., C.R. Vazquez de Aldana, T. de Cos, C. Castro, and M. Henar Valdivieso. (1999). Generation of null alleles for the functional analysis of six genes from the right arm of Saccharomyces cerevisiae chromosome II. Yeast 15: 615-623.
Fiegler, H., J. Bassias, I. Jankovic, and R. Brückner. (1999). Identification of a gene in Staphylococcus xylosus encoding a novel glucose uptake protein. J. Bacteriol. 181: 4929-4936.
Fisher, T.J., E. Flores-Sandoval, J.P. Alvarez, and J.L. Bowman. (2023). PIN-FORMED is required for shoot phototropism/gravitropism and facilitates meristem formation in Marchantia polymorpha. New Phytol. [Epub: Ahead of Print]
Friml, J., A. Vieten, M. Sauer, D. Weijers, H. Schwarz, T. Hamann, R. Offringa, and G. Jürgens. (2003). Efflux-dependent auxin gradients establish the apical-basal axis of Arabisopsis. Nature 426: 147-153.
Gälweiler, L., C. Guan, A. Müller, E. Wisman, K. Mendgen, A. Yephremov, and K. Palme. (1998). Regulation of polar auxin transport by AtPIN1 in Arabidopsis vascular tissue. Science 282: 2226-2230.
Gyimesi, G. and M.A. Hediger. (2022). Systematic in silico discovery of novel solute carrier-like proteins from proteomes. PLoS One 17: e0271062.
Hoenke, S., M. Schmid, and P. Dimroth. (1997). Sequence of a gene cluster from Klebsiella pneumoniae encoding malonate decarboxylase and expression of the enzyme in Escherichia coli. Eur. J. Biochem. 246: 530-538.
Hu, S., X. Liu, W. Xuan, H. Mei, J. Li, X. Chen, Z. Zhao, Y. Zhao, A. Jeyaraj, R. Periakaruppan, and X.H. Li. (2023). Genome-wide identification and characterization of PIN-FORMED (PIN) and PIN-LIKES (PILS) gene family reveals their role in adventitious root development in tea nodal cutting (Camellia Sinensis). Int J Biol Macromol 229: 791-802.
Huang, M., J. Chen, X. Yang, Y. Zheng, Y. Ma, K. Sun, N. Han, H. Bian, T. Qiu, and J. Wang. (2023). A unique mutation in PIN-FORMED1 and a genetic pathway for reduced sensitivity of Arabidopsis roots to N-1-naphthylphthalamic acid. Physiol Plant 175: e14120.
Hug, L.A., B.J. Baker, K. Anantharaman, C.T. Brown, A.J. Probst, C.J. Castelle, C.N. Butterfield, A.W. Hernsdorf, Y. Amano, K. Ise, Y. Suzuki, N. Dudek, D.A. Relman, K.M. Finstad, R. Amundson, B.C. Thomas, and J.F. Banfield. (2016). A new view of the tree of life. Nat Microbiol 1: 16048.
Kumar, M., B.S. Kherawat, P. Dey, D. Saha, A. Singh, S.K. Bhatia, G.S. Ghodake, A.A. Kadam, H.U. Kim, Manorama, S.M. Chung, and M.S. Kesawat. (2021). Genome-Wide Identification and Characterization of PIN-FORMED (PIN) Gene Family Reveals Role in Developmental and Various Stress Conditions in L. Int J Mol Sci 22:.
Labarre, C., C. Divies, and J. Guzzo. (1996a). Genetic organization of the mle locus and identification of a mleR-like gene from Leuconostoc oenos. Appl. Env. Microbiol. 62: 4493-4498.
Labarre, C., J. Guzzo, J.F. Cavin, and C. Diviès. (1996). Cloning and characterization of the genes encoding the malolactic enzyme and the malate permease of Leuconostoc oenos. Appl. Environ. Microbiol. 62: 1274-1282.
Lee, J.W., Y.S. Park, J.Y. Choi, W.J. Chang, S. Lee, J.S. Sung, B. Kim, S.B. Lee, S.Y. Lee, J. Choi, and Y.H. Kim. (2022). Genetic Characteristics Associated With Drug Resistance in Lung Cancer and Colorectal Cancer Using Whole Exome Sequencing of Cell-Free DNA. Front Oncol 12: 843561.
Li, J., J. Yang, Y. Gao, Z. Zhang, C. Gao, S. Chen, and J. Liesche. (2023). Parallel auxin transport via PINs and plasmodesmata during the Arabidopsis leaf hyponasty response. Plant Cell Rep 43: 4.
Li, Y.L., Y.S. Lin, P.L. Huang, and Y.Y. Do. (2017). Two Paralogous Genes Encoding Auxin Efflux Carrier Differentially Expressed in Bitter Gourd (Momordica charantia). Int J Mol Sci 18:.
Luschnig, C., R.A. Gaxiola, P. Grisafi, and G.R. Fink. (1998). EIR1, a root-specific protein involved in auxin transport, is required for gravitropism in Arabidopsis thaliana. Genes Dev. 12: 2175-2187.
Mansour, N.M., M. Sawhney, D.G. Tamang, C. Vogl, and M.H. Saier, Jr. (2007). The bile/arsenite/riboflavin transporter (BART) superfamily. FEBS J. 274: 612-629.
Mravec, J., P. Skůpa, A. Bailly, K. Hoyerová, P. Krecek, A. Bielach, J. Petrásek, J. Zhang, V. Gaykova, Y.D. Stierhof, P.I. Dobrev, K. Schwarzerová, J. Rolcík, D. Seifertová, C. Luschnig, E. Benková, E. Zazímalová, M. Geisler, and J. Friml. (2009). Subcellular homeostasis of phytohormone auxin is mediated by the ER-localized PIN5 transporter. Nature 459: 1136-1140.
Nodzyński, T., S. Vanneste, M. Zwiewka, M. Pernisová, J. Hejátko, and J. Friml. (2016). Enquiry into the topology of plasma membrane localized PIN auxin transport components. Mol Plant. [Epub: Ahead of Print]
Ottenschläger, I., P. Wolff, C. Wolverton, R.P. Bhalerao, G. Sandberg, H. Ishikawa, M. Evans, and K. Palme. (2003). Gravity-regulated differential auxin transport from columella to lateral root cap cells. Proc. Natl. Acad. Sci. USA 100: 2987-2991.
Parmagnani, A.S., C.N. Kanchiswamy, I.A. Paponov, S. Bossi, M. Malnoy, and M.E. Maffei. (2023). Bacterial Volatiles (mVOC) Emitted by the Phytopathogen Promote Growth and Oxidative Stress. Antioxidants (Basel) 12:.
Petrasek, J., J. Mravec, R. Bouchard, J.J. Blakeslee, M. Abas, D. Seifertova, J. Wisniewska, Z. Tadele, M. Kubes, M. Covanova, P. Dhonukshe, P. Skupa, E. Benkova, L. Perry, P. Krecek, O.R. Lee, G.R. Fink, M. Geisler, A.S. Murphy, C. Luschnig, E. Zazimalova, and J. Friml. (2006). PIN proteins perform a rate-limiting function in cellular auxin efflux. Science 312: 914-918.
Rai, N., V. Kumar, M. Sharma, and Y. Akhter. (2021). Auxin transport mechanism of membrane transporter encoded by AEC gene of Bacillus licheniformis isolated from metagenome of Tapta Kund Hotspring of Uttrakhand, India. Int J Biol Macromol 185: 277-286.
Reinhardt, D., E.-R. Pesce, P. Stieger, T. Mandel, K. Baltensperger, M. Bennett, J. Traas, J. Friml, and C. Kuhlemeier. (2003). Regulation of phyllotaxis by polar auxin transport. Nature 426: 255-260.
Schulz, L., K.L. Ung, L. Zuzic, S. Koutnik-Abele, B. Schiøtt, D.L. Stokes, B.P. Pedersen, and U.Z. Hammes. (2025). Transport of phenoxyacetic acid herbicides by PIN-FORMED auxin transporters. Nat Plants 11: 1049-1059.
Shin, H.R., Y.R. Citron, L. Wang, L. Tribouillard, C.S. Goul, R. Stipp, Y. Sugasawa, A. Jain, N. Samson, C.Y. Lim, O.B. Davis, D. Castaneda-Carpio, M. Qian, D.K. Nomura, R.M. Perera, E. Park, D.F. Covey, M. Laplante, A.S. Evers, and R. Zoncu. (2022). Lysosomal GPCR-like protein LYCHOS signals cholesterol sufficiency to mTORC1. Science 377: 1290-1298.
Su, N., A. Zhu, X. Tao, Z.J. Ding, S. Chang, F. Ye, Y. Zhang, C. Zhao, Q. Chen, J. Wang, C.Y. Zhou, Y. Guo, S. Jiao, S. Zhang, H. Wen, L. Ma, S. Ye, S.J. Zheng, F. Yang, S. Wu, and J. Guo. (2022). Structures and mechanisms of the Arabidopsis auxin transporter PIN3. Nature. [Epub: Ahead of Print]
Ung, K.L., L. Schulz, D.L. Stokes, U.Z. Hammes, and B.P. Pedersen. (2023). Substrate recognition and transport mechanism of the PIN-FORMED auxin exporters. Trends. Biochem. Sci. [Epub: Ahead of Print]
Ung, K.L., L. Schulz, J. Kleine-Vehn, B.P. Pedersen, and U.Z. Hammes. (2023). Auxin transport at the ER: Roles and structural similarity of PIN-FORMED and PIN-LIKES. J Exp Bot. [Epub: Ahead of Print]
Wang, P., T. Cheng, S. Wu, F. Zhao, G. Wang, L. Yang, M. Lu, J. Chen, and J. Shi. (2014). Phylogeny and Molecular Evolution Analysis of PIN-FORMED 1 in Angiosperm. PLoS One 9: e89289.
Watson, M.D. (2001). Disruption and basic phenotypic analysis of six novel genes from the right arm of chromosome XII of Saccharomyces cerevisiae. Yeast 18: 473-480.
Yanagisawa, M., A. Poitout, and M.S. Otegui. (2021). Arabidopsis vascular complexity and connectivity controls PIN-FORMED1 dynamics and lateral vein patterning during embryogenesis. Development 148:.
Yang, Y., J. Mei, J. Chen, Y. Yang, Y. Gu, X. Tang, H. Lu, K. Yang, A. Sharma, X. Wang, D. Yan, R. Wu, B. Zheng, and H. Yuan. (2022). Expression analysis of family genes in Chinese hickory reveals their potential roles during grafting and salt stress. Front Plant Sci 13: 999990.
Yang, Z., J. Xia, J. Hong, C. Zhang, H. Wei, W. Ying, C. Sun, L. Sun, Y. Mao, Y. Gao, S. Tan, J. Friml, D. Li, X. Liu, and L. Sun. (2022). Structural insights into auxin recognition and efflux by Arabidopsis PIN1. Nature 609: 611-615.
Young, G.B., D.L. Jack, D.W. Smith, and M.H. Saier, Jr. (1999). The amino acid/auxin:proton symport permease family. Biochim. Biophys. Acta. 1415: 306-322.
Zhang, Y., C. Hartinger, X. Wang, and J. Friml. (2020). Directional auxin fluxes in plants by intramolecular domain-domain co-evolution of PIN auxin transporters. New Phytol. [Epub: Ahead of Print]
Zhang, Y., S. Han, Y. Lin, J. Qiao, N. Han, Y. Li, Y. Feng, D. Li, and Y. Qi. (2023). Auxin Transporter OsPIN1b, a Novel Regulator of Leaf Inclination in Rice ( L.). Plants (Basel) 12:.
Zhou, C., L. Han, and Z.Y. Wang. (2011). Potential but limited redundant roles of MtPIN4, MtPIN5 and MtPIN10/SLM1 in the development of Medicago truncatula. Plant Signal Behav 6: 1834-1836.